P2X7 Receptor in Tumor Immunity
The P2X7 Receptor in Tumor Immunity. Fabio Grassi, et al. Front Cell Dev Biol. 2021;9:694831. PMC8258391, F1

Influence of P2X7R activity on tumor and immune system cells. (A) In tumor cells, P2X7R stimulation by eATP results in Ca2+ influx, activation of MyD88/NF-κB, PI3K/Akt/mTOR signaling pathways leading to nuclear translocation of Hif1α and Nf-κB, enhancement of cell proliferation, cell migration, and VEGF secretion. Moreover, stimulation of P2X7R upregulates the glucose transporter GLUT-1, fostering the glycolytic pathway and oxidative phosphorylation that allow tumor cells to proliferate in vitro in the absence of serum. (B) (Left) In the TME, extracellular ATP is released by tumor-dying cells and may function as a DAMP (danger-associated molecular pattern), inducing the recruitment and activation of macrophages and DCs. Activation of P2X7R by eATP triggers several responses in DCs, such as maturation, migration, and antigen presentation. Moreover, K+ release leads to NLRP3 inflammasome activation and secretion of proinflammatory cytokines such as IL-1β, TNF-α, IL-6, IL-18, and type I IFN. (Right) P2X7R activation promotes immunosuppression by MDSCs by stimulating the release of ROS, arginase 1 (ARG1), and TGF-β1, which, in turn, leads to Tregs expansion. Moreover, P2X7R promotes the conversion of M1 macrophages to M2. P2X7R activity in TILs fosters stress-induced cellular senescence, thus limiting their expansion and cytotoxic activity.
